Relations of Homo sapiens UQCRQ in Comparative Toxicogenomics Database, through Pathway Commons
Gene-to-gene relations here were derived automatically, often by joining two papers through a shared chemical. They need not mean that one gene acts on the other.

UQCRQ has its expression controlled by INS [PMID 28628672]; NAT10 [PMID 35877022].
UQCRQ has its state changed by AQP7 [PMID 11972053, 32406909]; AQP9 [PMID 11972053, 19341753, 32406909]; AS3MT [PMID 28537708, 32406909]; CTSL [PMID 23968587, 32406909]; GSTO1 [PMID 16930657, 32406909]; PNP [PMID 12928150, 19248796, 32406909]; SLCO1B1 [PMID 16479312, 32406909].
UQCRQ is affected by 3-chloropropane-1,2-diol [PMID 27732882]; 3-isobutyl-1-methyl-7H-xanthine [PMID 28628672]; Bisphenol B [PMID 34186270]; CGP 52608 [PMID 28238834]; Lactic Acid [PMID 30851411]; Selenium [PMID 19244175]; arsenite(3-) [PMID 32406909]; atrazine [PMID 22378314]; bisphenol A [PMID 25181051, 30903817]; bisphenol F [PMID 28628672, 34186270]; cadmium atom [PMID 34416349, 35301059]; chloropicrin [PMID 26352163]; cobalt dichloride [PMID 19376846]; copper(II) sulfate [PMID 19549813]; cyclosporin A [PMID 20106945, 25562108]; dexamethasone [PMID 28628672]; doxorubicin [PMID 29803840, 31768571]; fenpyroximate [PMID 33512557]; hydralazine [PMID 17183730]; indometacin [PMID 28628672]; isotretinoin [PMID 20436886]; ivermectin [PMID 32959892]; lipopolysaccharide [PMID 31059760]; ochratoxin A [PMID 17316727]; paracetamol [PMID 25704631, 31059760].
UQCRQ is affected by picoxystrobin [PMID 33512557]; pyrimidifen [PMID 33512557]; rotenone [PMID 17702527, 33512557]; sodium arsenite [PMID 29361514, 34032870]; sunitinib [PMID 31533062]; tris(2-butoxyethyl) phosphate [PMID 29024780]; urethane [PMID 28818685]; valproic acid [PMID 17183730, 23179753, 25979313, 29154799].
UQCRQ is in a complex with G3BP1; RORA.